A KEGG ortholog group

## Functional classification
KEGG Orthology (KO) > Not Included in Pathway or Brite > Unclassified: signaling and cellular processes > Signaling proteins

This ortholog is scavenger receptor cysteine-rich domain-containing group B protein.
KEGG ortholog K25739
Symbol: SSC4D

## Genes in model organisms
Homo sapiens (human): SSC4D
Mus musculus (house mouse): Ssc4d
Rattus norvegicus (rat): Ssc4d
Danio rerio (zebrafish): ssc4d

## Cross-references
GO: 0005044

## References
Padilla O et al. Cloning of S4D-SRCRB, a new soluble member of the group B scavenger receptor cysteine-rich family (SRCR-SF) mapping to human chromosome 7q11.23. Immunogenetics 54:621-34 (2002) doi:10.1007/s00251-002-0507-z
